a beta-D-glucosyl-(1<->1')-N-acylsphing-4-enine + cholesterol = cholesteryl 3-beta-D-glucoside + an N-acylsphing-4-enine
Rhea reaction RHEA:58264

Participants:
- a beta-D-glucosyl-(1<->1')-N-acylsphing-4-enine [β-D-glucosyl-N-acylsphingosine]: CHEBI:22801; formula C25H46NO8R, charge 0; SMILES *C(=O)N[C@@H](CO[C@@H]1O[C@H](CO)[C@@H](O)[C@H](O)[C@H]1O)[C@H](O)/C=C/CCCCCCCCCCCCC
- cholesterol: CHEBI:16113; formula C27H46O, charge 0; SMILES CC(C)CCC[C@@H](C)[C@H]1CC[C@H]2[C@@H]3CC=C4C[C@@H](O)CC[C@]4(C)[C@H]3CC[C@]12C
- cholesteryl 3-beta-D-glucoside [cholesteryl β-D-glucoside]: CHEBI:17495; formula C33H56O6, charge 0; SMILES CC(C)CCC[C@@H](C)[C@H]1CC[C@H]2[C@@H]3CC=C4C[C@@H](O[C@@H]5O[C@H](CO)[C@@H](O)[C@H](O)[C@H]5O)CC[C@]4(C)[C@H]3CC[C@]12C
- an N-acylsphing-4-enine [N-acylsphingosine]: CHEBI:52639; formula C19H36NO3R, charge 0; SMILES [1*]C(=O)N[C@@H](CO)[C@H](O)/C=C/CCCCCCCCCCCCC
Reaction SMILES (left to right): *C(=O)N[C@@H](CO[C@@H]1O[C@H](CO)[C@@H](O)[C@H](O)[C@H]1O)[C@H](O)/C=C/CCCCCCCCCCCCC.[H][C@@]12C/C=C3/C[C@@H](O)CC[C@]3(C)[C@@]1([H])CC[C@@]1(C)[C@@]2([H])CC[C@]1([H])[C@H](C)CCCC(C)C>>[H][C@@]12CC=C3C[C@@H](O[C@@H]4O[C@H](CO)[C@@H](O)[C@H](O)[C@H]4O)CC[C@]3(C)[C@@]1([H])CC[C@@]1(C)[C@@]2([H])CC[C@]1([H])[C@H](C)CCCC(C)C.[1*]C(=O)N[C@@H](CO)[C@H](O)/C=C/CCCCCCCCCCCCC
Status: approved, chemically balanced.
General form of 6 reaction(s):
- beta-D-glucosyl-(1<->1')-N-hexadecanoylsphing-4-enine + cholesterol = cholesteryl 3-beta-D-glucoside + N-hexadecanoylsphing-4-enine (RHEA:58316)
- beta-D-glucosyl-N-(9Z-octadecenoyl)-sphing-4E-enine + cholesterol = N-(9Z-octadecenoyl)-sphing-4-enine + cholesteryl 3-beta-D-glucoside (RHEA:58324)
- beta-D-glucosyl-N-octanoylsphing-4E-enine + cholesterol = N-octanoylsphing-4-enine + cholesteryl 3-beta-D-glucoside (RHEA:70303)
- beta-D-glucosyl-N-dodecanoylsphing-4-enine + cholesterol = N-dodecanoylsphing-4-enine + cholesteryl 3-beta-D-glucoside (RHEA:70307)
- beta-D-glucosyl-(1<->1)-N-octadecanoylsphing-4-enine + cholesterol = cholesteryl 3-beta-D-glucoside + N-octadecanoylsphing-4-enine (RHEA:70311)
- beta-D-glucosyl-(1<->1')-N-(15Z-tetracosenoyl)-sphing-4-enine + cholesterol = N-(15Z-tetracosenoyl)-sphing-4-enine + cholesteryl 3-beta-D-glucoside (RHEA:70315)

Enzymes curated in Swiss-Prot (9 proteins, 7 organisms):
- Homo sapiens (Human): GBA1, Lysosomal acid glucosylceramidase (P04062; physiological direction left-to-right and right-to-left; experimental; PMID:24211208, PMID:26724485, PMID:32144204); GBA2, Non-lysosomal glucosylceramidase (Q9HCG7; physiological direction left-to-right and right-to-left; experimental; PMID:32144204)
- Mus musculus (Mouse): Gba1, Lysosomal acid glucosylceramidase (P17439; physiological direction left-to-right and right-to-left; experimental; PMID:24211208); Gba2, Non-lysosomal glucosylceramidase (Q69ZF3; physiological direction left-to-right and right-to-left; experimental; PMID:26724485, PMID:32144204)
- Bos taurus (Bovine): GBA1, Lysosomal acid glucosylceramidase (Q2KHZ8; physiological direction left-to-right and right-to-left; by similarity)
- Pan troglodytes (Chimpanzee): GBA1, Lysosomal acid glucosylceramidase (Q9BDT0; physiological direction left-to-right and right-to-left; by similarity)
- Pongo abelii (Sumatran orangutan) (Pongo pygmaeus abelii): GBA1, Lysosomal acid glucosylceramidase (Q5R8E3; physiological direction left-to-right and right-to-left; by similarity)
- Rattus norvegicus (Rat): Gba2, Non-lysosomal glucosylceramidase (Q5M868; physiological direction right-to-left; by similarity)
- Sus scrofa (Pig): GBA1, Lysosomal acid glucosylceramidase (Q70KH2; physiological direction left-to-right and right-to-left; by similarity)

Literature: PMID:24211208, PMID:26724485
